naphthalene
Macaca mulatta, Comparative Toxicogenomics Database, MeSH C031721

Naphthalene metabolite binds to protein:
- ACTB, ACTG1, ALB, ALDH1A1, ALDH2, ANXA6, DES, ENO1, GSTP1, HPGD, HSPA9, HSPD1, MFAP4, MYL6, SERPINA1, TGM2, TPM1, TUBA1A, TUBB (PMID 16453347)

Effects on cell and tissue processes:
- naphthalene results in increased cellular response to DNA damage stimulus, in Lung (PMID 30684585)
